Pathway: L-histidine degradation into L-glutamate
Organism: Klebsiella aerogenes (Enterobacter aerogenes)

Class: Amino-acid degradation

Regulator: Histidine utilization repressor, gene hutC, UniProt P12380
  Function: Repressor which binds to the hutP region in the histidine utilization (hut) operon. It blocks the expression of all the hut genes in the absence of inducer.

Sub-pathway: N-formimidoyl-L-glutamate from L-histidine
Step 2 of 3: Urocanate hydratase, gene hutU, UniProt P12381, EC 4.2.1.49
  4-imidazolone-5-propanoate = trans-urocanate + H2O [RHEA:13101]
  Cofactors: NAD(+)
  Location: Cytoplasm
  Function: Catalyzes the conversion of urocanate to 4-imidazolone-5-propionate.

Sub-pathway: L-glutamate from N-formimidoyl-L-glutamate (hydrolase route)
Step 1 of 1: Formimidoylglutamase, gene hutG, UniProt P19452, EC 3.5.3.8
  N-formimidoyl-L-glutamate + H2O = formamide + L-glutamate [RHEA:22492]
  Cofactors: Mn(2+)
  Function: Catalyzes the conversion of N-formimidoyl-L-glutamate to L-glutamate and formamide.
  Evidence for the pathway: by similarity
